Model for the regulation of commitment and gametocytogenesis

Organism: Plasmodium falciparum 3D7
Source: Malaria Parasite Metabolic Pathways (MPMP)

Proteins in the map:
- AP2-G2: PF3D7_1222600 (AP2 domain transcription factor AP-G); PF3D7_1408200 (AP2 domain transcription factor AP2-G2)
- AP2-G3: PF3D7_1317200 (AP2 domain transcription factor AP2-FG)
- GDV1: PF3D7_0935400 (gametocyte development protein 1)
- Hda2 (EC 3.5.1.98): PF3D7_1008000 (histone deacetylase 2)
- HP1: PF3D7_1220900 (heterochromatin protein 1)
- Puf1: PF3D7_0518700 (mRNA-binding protein PUF1)
- Puf2: PF3D7_0417100 (mRNA-binding protein PUF2)

Category: Genetic Information Processing > Gametocytogenesis
